Arylamine metabolism
Homo sapiens pathway, WikiPathways WP694
Classified as: metabolic pathway of secondary metabolites; arylamine metabolic pathway

Simplified scheme of arylamine metabolism pathway. Arylamines are N-acetylated by NAT2 in the liver, transforming them to relatively nonreactive. Alternatively, they may be N-hydroxylated by CYPIA2, transported to the bladder, and undergo O-acetylation by NATI, to form a highly reactive species. Source

Interactions:
- Arylamine => Arylamine N-glucuronide (catalysed by UGT1A9:UGT1A4 complex)
- Arylamine + Acetyl-CoA -> N-Acetylarylamine + Coenzyme A (catalysed by NAT1:NAT2 complex; PMID 7889851)
- Arylamine => N-aryl sulfamic acid
- Arylamine => an N-hydroxyarylamine (catalysed by CYP1A2; PMID 7889851)
- N-Acetylarylamine -> Arylamine (catalysed by Deacetylase)
- N-Acetylarylamine => N-hydroxy-N-acetylamine (catalysed by CYP1A2; PMID 7889851)
- N-hydroxy-N-acetylamine => an N-hydroxyarylamine (catalysed by Deacetylase)
- N-hydroxy-N-acetylamine => O-acetylarylamine (catalysed by NAT1:NAT2 complex; PMID 7889851)
- an N-hydroxyarylamine => Arylamine N,O-sulfate (catalysed by SULT1A2:SULT1A1 complex; PMID 7834621)
- an N-hydroxyarylamine => O-acetylarylamine (catalysed by NAT1:NAT2 complex; PMID 7889851)
- O-acetylarylamine -> DNA adducts (dashed line; PMID 7889851)

Genes and proteins (7): UGT1A9, UGT1A4, CYP1A2, NAT1, SULT1A2, NAT2, SULT1A1

Metabolites: N-Acetylarylamine, O-acetylarylamine, N-aryl sulfamic acid, Acetyl-CoA, Arylamine, an N-hydroxyarylamine, Arylamine N-glucuronide, N-hydroxy-N-acetylamine, Coenzyme A, Arylamine N,O-sulfate

Diagram labels: O-acetylation; N,O-Transacetylation
References:
- Meyer UA (1994) Polymorphism of human acetyltransferases. Environ Health Perspect. PMID 7889851
- Sim E et al. (2014) Arylamine N-acetyltransferases: from drug metabolism and pharmacogenetics to drug discovery. Br J Pharmacol. PMID 24467436
- Chou HC et al. (1995) Metabolic activation of N-hydroxy arylamines and N-hydroxy heterocyclic amines by human sulfotransferase(s). Cancer Res. PMID 7834621